L-histidine biosynthetic process (GO:0000105)
Organism: Schizosaccharomyces pombe, Schizosaccharomyces pombe 972h-
Type: Gene Ontology causal activity model
Gene products: SPCC1672.01, SPMITTRNAHIS.01, his1, his2, his3, his4, his5, his6, his7, hrs1

Activities:
1. ATP phosphoribosyltransferase activity, enabled by his1 [GO_REF:0000033]
   input: 1-(5-phospho-beta-D-ribosyl)-ATP(6-) (located in cytosol) [GO_REF:0000024]
   occurs in: cytosol [PMID 16823372]
   part of: L-histidine biosynthetic process [GO_REF:0000033]
   provides input for step 2 (his7 phosphoribosyl-ATP diphosphatase activity) [GO_REF:0000033]

2. phosphoribosyl-ATP diphosphatase activity, enabled by his7 [GO_REF:0000024]
   occurs in: cytosol [PMID 16823372]
   part of: L-histidine biosynthetic process [PMID 8299169]
   provides input for step 3 (his7 phosphoribosyl-AMP cyclohydrolase activity) [GO_REF:0000024]

3. phosphoribosyl-AMP cyclohydrolase activity, enabled by his7 [PMID 8299169]
   occurs in: cytosol [PMID 16823372]
   part of: L-histidine biosynthetic process [PMID 8299169]
   provides input for step 4 (his6 1-(5-phosphoribosyl)-5-[(5-phosphoribosylamino)methylideneamino]imidazole-4-carboxamide isomerase activity) [PMID 8299169]

4. 1-(5-phosphoribosyl)-5-[(5-phosphoribosylamino)methylideneamino]imidazole-4-carboxamide isomerase activity, enabled by his6 [GO_REF:0000033]
   occurs in: cytosol [PMID 16823372]
   part of: L-histidine biosynthetic process [GO_REF:0000033]
   provides input for step 5 (his4 imidazoleglycerol-phosphate synthase activity) [GO_REF:0000033]

5. imidazoleglycerol-phosphate synthase activity, enabled by his4 [GO_REF:0000033]
   occurs in: cytosol [PMID 16823372]
   part of: L-histidine biosynthetic process [GO_REF:0000024]
   provides input for step 6 (his5 imidazoleglycerol-phosphate dehydratase activity) [GO_REF:0000033]

6. imidazoleglycerol-phosphate dehydratase activity, enabled by his5 [GO_REF:0000033]
   occurs in: cytosol [PMID 16823372]
   part of: L-histidine biosynthetic process [GO_REF:0000033]
   provides input for step 7 (his3 L-histidinol-phosphate:2-oxoglutarate transaminase activity) [GO_REF:0000033]

7. L-histidinol-phosphate:2-oxoglutarate transaminase activity, enabled by his3 [PMID 8159167]
   occurs in: cytosol [PMID 16823372]
   part of: L-histidine biosynthetic process [PMID 16444015]
   provides input for step 8 (SPCC1672.01 histidinol-phosphatase activity) [PMID 8159167]

8. histidinol-phosphatase activity, enabled by SPCC1672.01 [GO_REF:0000033]
   occurs in: cytosol [PMID 16823372]
   part of: L-histidine biosynthetic process [GO_REF:0000033]
   provides input for step 9 (his2 histidinol dehydrogenase activity) [GO_REF:0000033]

9. histidinol dehydrogenase activity, enabled by his2 [GO_REF:0000033, PMID 15704224]
   occurs in: cytosol [PMID 16823372]
   output: L-histidine zwitterion (located in cytosol) [GO_REF:0000024]
   part of: L-histidine biosynthetic process [GO_REF:0000033, PMID 15704224, PMID 17248775]

10. histidine-tRNA ligase activity, enabled by hrs1 [GO_REF:0000033]
   input: L-histidine zwitterion (located in mitochondrial matrix) [GO_REF:0000033]; SPMITTRNAHIS.01
   occurs in: mitochondrial matrix [GO_REF:0000111]
   part of: tRNA aminoacylation for protein translation [GO_REF:0000033]

11. L-histidine transmembrane transporter activity, enabled by protein
   L-histidine zwitterion (located in cytosol) => L-histidine zwitterion (located in mitochondrial matrix)
   occurs in: mitochondrial membrane
   part of: L-histidine transmembrane transport